A compound

Properties:
  Formula: C10H11NO3
  Exact mass: 193.0739
  Mol weight: 193.20

Classification:
  Phytochemical compounds > Alkaloids > Alkaloids derived from ornithine > Tropane alkaloids

The compound described above: Cichorine
KEGG compound C10581

Cross-references:
  CAS: 114090-43-6
  PubChem: 12764
  KNApSAcK: C00002325
  NIKKAJI: J2.206.804K
